ZNF830: pathway-derived functional interactions
Reactome functional interaction network. Organism: Homo sapiens.

- ZNF830 acts on [catalysis, same complex, shared input] C9ORF78, CACTIN, CASC3, CWC25, CWF19L2, DDX41, DHX35, DHX38, DHX8, FAM32A, FAM50A, GCFC2, GPATCH1, LENG1, MAGOH, MAGOHB, NKAP, NSRP1, PPIG, PPIL4, PPWD1, PRKRIP1, PRPF18, RBM8A, SDE2, SLU7, STEEP1, SYF2, TFIP11, UPF3B, WDR70, YJU2.
- ZNF830 acts on and is acted on by [catalysis, same complex, shared input] DHX15.
- ZNF830 is acted on by [activation] ELL.
- ZNF830 is acted on by [catalysis, same complex, shared input] ACIN1, ALYREF, BUD13, CDC40, CHERP, DDX39B, DDX42, DDX46, DDX5, EFTUD2, FUS, GTF2F1, GTF2F2, HNRNPA1, HNRNPA2B1, HNRNPA3, HNRNPC, HNRNPD, HNRNPF, HNRNPH1, HNRNPH2, HNRNPK, HNRNPL, HNRNPM, HNRNPR, HNRNPU, MFAP1, MTREX, NCBP1, NCBP2, PCBP1, PCBP2, PHF5A, PNN, POLR2A, POLR2B, POLR2C, POLR2D, POLR2E, POLR2F, POLR2G, POLR2H, POLR2I, POLR2J, POLR2K, POLR2L, PQBP1, PRPF8, PTBP1, PUF60, RBM10, RBM17, RBMX, RBMX2, RNPS1, SAP18, SF3A1, SF3A2, SF3A3, SF3B1, SF3B2, SF3B3, SF3B4, SF3B5, SF3B6, SMNDC1, SNIP1, SNRNP200, SNRNP40, SNRPA1, SNRPB, SNRPB2, SNRPD1, SNRPD2, SNRPD3, SNRPE, SNRPF, SNRPG, SNRPN, SRRM1, SRRM2, SRRT, SRSF1, SRSF10, SRSF11, SRSF12, SRSF2, SRSF3, SRSF4, SRSF5, SRSF6, SRSF7, SRSF8, SRSF9, TRA2B, U2SURP, WBP11, YBX1.
- ZNF830 is acted on by [catalysis, shared input] DDX23, DHX9, IK, PRPF38A, PRPF6, SMU1, TCERG1, TXNL4A, U2AF1, U2AF1L4, U2AF2, UBL5, WBP4, ZMAT2.
- ZNF830 is acted on by [catalysis] LIG1, LIG3, XRCC1.
- ZNF830 is functionally linked, without direction, to [same complex, shared input] BCAS2, CCDC12, CCNH, CDC5L, CDK7, CTNNBL1, CUL4A, CUL4B, CWC15, CWC22, CWC27, DDB1, DHX16, EIF4A3, ERCC1, ERCC2, ERCC3, ERCC4, ERCC5, ERCC6, ERCC8, GPKOW, GTF2H1, GTF2H2, GTF2H3, GTF2H4, GTF2H5, HSPA8, MNAT1, PCNA, PLRG1, POLD1, POLD2, POLD3, POLD4, POLK, PPIL1, PPIL2, PPIL3, PRPF19, RBX1, RFC1, RFC2, RFC3, RFC4, RFC5, RNF113A, RPA1, RPA2, RPA3, RPS27A, TCEA1, UBA52, UBB, UBC, USP7, UVSSA, XPA.
- ZNF830 is functionally linked, without direction, to [same complex] AQR, BUD31, CRNKL1, ISY1, PPIE, PRCC, RBM22, SNW1, XAB2.